MNXR205561: reaction in the MetaNetX namespace

Reaction: 2 5'-deoxyadenosine + 2 adenosine 3',5'-bisphosphate + Protein N6-(Lipoyl)Lysine + 2 L-methionine = 2 3'-phosphoadenylyl sulfate + 2 S-adenosyl-L-methionine + Protein N6-(Octanoyl)Lysine
Not balanced or not checked.
Compounds:
- 5'-deoxyadenosine (MNXM1103313; chebi:17319), C10H13N5O3, charge 0, SMILES C[C@H]1O[C@@H](N2C=NC3=C2N=CN=C3N)[C@H](O)[C@@H]1O
- adenosine 3',5'-bisphosphate (MNXM1103458; chebi:58343), C10H11N5O10P2, charge -4, SMILES NC1=NC=NC2=C1N=CN2[C@@H]1O[C@H](COP(=O)([O-])[O-])[C@@H](OP(=O)([O-])[O-])[C@H]1O
- Protein N6-(Lipoyl)Lysine (MNXM1563721; vmhM:M00209), C8H14NOS2*, charge 0, SMILES [*]NC(=O)CCCC[C@@H]1CCSS1
- L-methionine (MNXM738804; chebi:57844), C5H11NO2S, charge 0, SMILES CSCC[C@H]([NH3+])C(=O)[O-]
- 3'-phosphoadenylyl sulfate (MNXM1104555; chebi:58339), C10H11N5O13P2S, charge -4, SMILES NC1=NC=NC2=C1N=CN2[C@@H]1O[C@H](COP(=O)([O-])OS(=O)(=O)[O-])[C@@H](OP(=O)([O-])[O-])[C@H]1O
- S-adenosyl-L-methionine (MNXM1363767; chebi:59789), C15H23N6O5S, charge 1, SMILES C[S+](CC[C@H]([NH3+])C(=O)[O-])C[C@H]1O[C@@H](N2C=NC3=C2N=CN=C3N)[C@H](O)[C@@H]1O
- Protein N6-(Octanoyl)Lysine (MNXM1563722; vmhM:M00210), C8H16NO*, charge 0, SMILES [*]NC(=O)CCCCCCC

The same reaction in each source database:
- VMH HMR_6403: 2 h + 2 Phosphoadenosine phosphosulfate + 2 S-Adenosyl-L-methionine + Protein N6-(Octanoyl)Lysine => 2 adenosine 3,5-bismonophosphate(4-) + 2 L-methionine + Protein N6-(Lipoyl)Lysine + 2 5-Deoxyadenosine
